Regulator: Neutrophil_activation
Type: phenotype
Organism: Homo sapiens
Identifier: SIGNOR-PH211

Targets:
- Neutrophil_activation (phenotype) up-regulates GAS6 (indirect). PMID 35022267
- Neutrophil_activation (phenotype) up-regulates Neutrophil_degranulation (phenotype) (indirect). PMID 2161532